MNXR145449: Cytochrome P450 lanosterol 14 alpha demethylase NADP

Reaction: 2 H(+) (MNXM1) + 3 O2 (MNXM735438) + lanosterol (MNXM736942) + 3 NADPH (MNXM738702) = formate (MNXM39) + 3 NADP(+) (MNXM5) + 4,4-dimethyl-5alpha-cholesta-8,14,24-trien-3beta-ol (MNXM726167) + 4 H2O (WATER)
Mass and charge balanced.
EC numbers: 1.14.13.70 (Transferred entry: 1.14.14.154)

The same reaction in each source database:
- BiGG LNS14DM (Cytochrome P450 lanosterol 14 alpha demethylase NADP): Formate + 4 H2O H2O + 3 Nicotinamide adenine dinucleotide phosphate + 4 4 dimethylcholesta 8 14 24 trienol C29H46O = 2 H+ + 3 Nicotinamide adenine dinucleotide phosphate - reduced + 3 O2 O2 + Lanosterol C30H50O
- BiGG LNS14DMr (Cytochrome P450 lanosterol 14-alpha-demethylase): 4 H2O H2O + 3 Nicotinamide adenine dinucleotide phosphate + 4 4 dimethylcholesta 8 14 24 trienol C29H46O + Formate = 2 H+ + 3 Nicotinamide adenine dinucleotide phosphate - reduced + 3 O2 O2 + Lanosterol C30H50O
- ModelSEED rxn03912 (Lanosterol,NADPH:oxygen oxidoreductase (14-methyl cleaving); R05640): 3 NADPH + 3 O2 + 2 H+ + Lanosterol = 4 H2O + 3 NADP + Formate + 4,4-Dimethyl-5alpha-cholesta-8,14,24-trien-3beta-ol
- ModelSEED rxn26736 (RXN3O-130.r; Lanosterol,NADPH:oxygen oxidoreductase (14-methyl cleaving)): 3 NADPH + 3 O2 + 2 H+ + Lanosterol = 4 H2O + 3 NADP + Formate + 4,4-Dimethyl-5alpha-cholesta-8,14,24-trien-3beta-ol
- ModelSEED rxn26737 (RXN3O-130.w; Lanosterol,NADPH:oxygen oxidoreductase (14-methyl cleaving)): 3 NADPH + 3 O2 + 2 H+ + Lanosterol = 4 H2O + 3 NADP + Formate + 4,4-Dimethyl-5alpha-cholesta-8,14,24-trien-3beta-ol
- VMH LNS14DM: 3 O2 + 2 h + 3 Nicotinamide adenine dinucleotide phosphate - reduced + lanosterol => 4 Water + 3 Nicotinamide adenine dinucleotide phosphate + Formate + 4,4-dimethyl-5alpha-cholesta-8,14,24-trien-3beta-ol
- VMH r0781: 3 O2 + 2 h + 3 Nicotinamide adenine dinucleotide phosphate - reduced + lanosterol => 4 Water + 3 Nicotinamide adenine dinucleotide phosphate + 4,4-dimethyl-5alpha-cholesta-8,14,24-trien-3beta-ol + Formate
